Reaction: androstane-3,17-diol + NADP(+) = H(+) + 3alpha-hydroxy-5beta-androstan-17-one + NADPH
Mass and charge balanced.

The same reaction in each source database:
- SABIO-RK: H+ + NADPH + 3alpha-Hydroxy-5beta-androstan-17-one = NADP+ + 5beta-Androstane-3alpha,17alpha-diol

Names: 3(or 17)alpha-hydroxysteroid dehydrogenase
EC numbers: 1.1.1.209 (3(or 17)alpha-hydroxysteroid dehydrogenase)
Source identifiers: SABIO-RK 13078
MetaNetX MNXR131731
